role of egf receptor transactivation by gpcrs in cardiac hypertrophy

Organism: Homo sapiens
Source: BioCarta (as imported by the Pathway Interaction Database) cardiacegfpathway

Outcomes:
- protein ubiquitination: positive regulators: IKKs {active}
- cell growth: positive regulators: NF-kappa-B {form 2}
- cell growth: positive regulators: c-JUN {active}
- cell growth: positive regulators: c-MYC {active}
- cell growth: positive regulators: ROS
- cell growth: positive regulators: ARHA (RHOA) {active}
- cell growth: positive regulators: c-FOS {active}

Steps (the source gives no order; links and order are inferred where one step's product is used by another):

1. Complex assembly
Inputs: ET-1 (EDN1) [extracellular region] + Endothelin receptor
Outputs: Endothelin 1/Endothelin receptor
Where:
  Endothelin receptor = any of Endothelin receptor type B (EDNRB), Endothelin receptor type A (EDNRA)
  Endothelin 1/Endothelin receptor = complex of Endothelin receptor, ET-1 (EDN1)
Followed by: step 2

2.
Inputs: PLC-gamma (PLCG1)
Outputs: PLC-gamma (PLCG1) {active}
Catalyst: Endothelin 1/Endothelin receptor
Followed by: step 5

3. Complex assembly
Inputs: Angiotensin R/Gq11/g-beta/g-gamma + Angiotensin II (AGT) [extracellular region]
Outputs: Angiotensin II/Angiotensin R/Gq11/g-beta/g-gamma
Where:
  Angiotensin R/Gq11/g-beta/g-gamma = complex of G-gamma (GNGT1), Angiotensin R (AGTR2), G-beta (GNB1), Gq11 (GNA11)
  Angiotensin II/Angiotensin R/Gq11/g-beta/g-gamma = complex of G-gamma (GNGT1), Angiotensin R (AGTR2), G-beta (GNB1), Gq11 (GNA11), Angiotensin II (AGT)
Followed by: step 4

4.
Inputs: PLC-gamma (PLCG1)
Outputs: PLC-gamma (PLCG1) {active}
Catalyst: Angiotensin II/Angiotensin R/Gq11/g-beta/g-gamma
Followed by: step 5

5.
Inputs: PIP2
Outputs: IP3 + DAG
Catalyst: PLC-gamma (PLCG1) {active}
Followed by: step 7, step 6

6. Transport
Inputs: calcium
Outputs: calcium [cytoplasm]
Catalyst: IP3
Followed by: step 7

7.
Inputs: PKC
Outputs: PKC {active}
Catalyst: calcium [cytoplasm] | DAG
Where:
  PKC = any of PKC-alpha (PRKCA), PKC-beta (PRKCB)
  PKC {active} = any of PKC-alpha (PRKCA), PKC-beta (PRKCB)
Followed by: step 8, protein ubiquitination

8.
Inputs: ADAM12
Outputs: ADAM12 {active}
Catalyst: PKC {active}
Followed by: step 9

9. Transport
Inputs: EGF
Outputs: EGF [extracellular region]
Catalyst: ADAM12 {active}
Followed by: step 10

10. Complex assembly
Inputs: EGF [extracellular region] + ERBB1 (EGFR)
Outputs: EGF/EGF-R
Where:
  EGF/EGF-R = complex of EGF, ERBB1 (EGFR)
Followed by: step 22, step 11

11.
Inputs: SHC/GRB2/SOS-1
Outputs: SHC/GRB2/SOS-1 {active}
Catalyst: EGF/EGF-R
Where:
  SHC/GRB2/SOS-1 = complex of GRB2, SHC (SHC1), Sos1
  SHC/GRB2/SOS-1 {active} = complex of GRB2, SHC (SHC1), Sos1
Followed by: step 12

12.
Inputs: RAS (HRAS) + gtp
Outputs: RAS (HRAS) {active} + guanosine diphosphate
Catalyst: SHC/GRB2/SOS-1 {active}
Followed by: step 13

13.
Inputs: RAF1
Outputs: RAF1 {active}
Catalyst: RAS (HRAS) {active}
Followed by: step 14

14.
Inputs: MEK2 (MAP2K2) + MEK1 (MAP2K1)
Outputs: MEK1 (MAP2K1) {active} + MEK2 (MAP2K2) {active}
Catalyst: RAF1 {active}
Followed by: step 15

15.
Inputs: ERK1 (MAPK3) + ERK2 (MAPK1)
Outputs: ERK1 (MAPK3) {active} [cytoplasm] + ERK2 (MAPK1) {active} [cytoplasm]
Catalyst: MEK1 (MAP2K1) {active} | MEK2 (MAP2K2) {active}
Followed by: step 16

16. Transport
Inputs: ERK1 (MAPK3) {active} [cytoplasm] + ERK2 (MAPK1) {active} [cytoplasm]
Outputs: ERK2 (MAPK1) {active} [nucleus] + ERK1 (MAPK3) {active} [nucleus]
Followed by: step 19, step 20, step 17, step 21

17.
Inputs: p90RSK (RPS6KA1)
Outputs: p90RSK (RPS6KA1) {active}
Takes place in: nucleus
Catalyst: ERK1 (MAPK3) {active} | ERK2 (MAPK1) {active}
Followed by: step 18

18.
Inputs: IKKs
Outputs: IKKs {active}
Catalyst: p90RSK (RPS6KA1) {active} [nucleus]
Where:
  IKKs = any of IKK-beta (IKBKB), IKK-alpha (CHUK), IKK3 (IKBKG)
  IKKs {active} = any of IKK-beta (IKBKB), IKK-alpha (CHUK), IKK3 (IKBKG)
Followed by: protein ubiquitination

19.
Inputs: c-FOS
Outputs: c-FOS {active}
Takes place in: nucleus
Catalyst: ERK1 (MAPK3) {active} | ERK2 (MAPK1) {active}
Followed by: cell growth

20.
Inputs: c-JUN
Outputs: c-JUN {active}
Takes place in: nucleus
Catalyst: ERK1 (MAPK3) {active} | ERK2 (MAPK1) {active}
Followed by: cell growth

21.
Inputs: c-MYC
Outputs: c-MYC {active}
Takes place in: nucleus
Catalyst: ERK2 (MAPK1) {active} | ERK1 (MAPK3) {active}
Followed by: cell growth

22.
Inputs: ARHA (RHOA) + gtp
Outputs: ARHA (RHOA) {active} + guanosine diphosphate
Catalyst: EGF/EGF-R
Followed by: cell growth

23. Transport
Inputs: NF-kappa-B {form 2} [cytoplasm]
Outputs: NF-kappa-B {form 2} [nucleus]
Where:
  NF-kappa-B {form 2} = complex of p50, RELA
Followed by: cell growth

Genes (32): ADAM12, AGT, AGTR2, CHUK, EDN1, EDNRA, EDNRB, EGF, EGFR, FOS, GNA11, GNB1, GNGT1, GRB2, HRAS, IKBKB, IKBKG, JUN, MAP2K1, MAP2K2, MAPK1, MAPK3, MYC, PLCG1, PRKCA, PRKCB, RAF1, RELA, RHOA, RPS6KA1, SHC1, SOS1